MIR3657 (Homo sapiens): relations recorded in Comparative Toxicogenomics Database

MIR3657 is affected by chromium(6+) [PMID 35101437].